# (Gal)1 (Glc)1 (LRha)1 (P)1
KEGG glycan G08518

[Properties]
* Mass: 568.4
* Composition: (Gal)1 (Glc)1 (LRha)1 (P)1

[Cross-references]
* CCSD
* GlyTouCan: G33368KR
* JCGGDB: JCGG-STR025021
